RHEA:82999: (3S)-hydroxy-(7Z)-tetradecenoyl-CoA + NAD(+) = 3-oxo-(7Z)-tetradecenoyl-CoA + NADH + H(+)

Left side:
- (3S)-hydroxy-(7Z)-tetradecenoyl-CoA [(3S,7Z)-3-hydroxytetradec-7-enoyl-CoA(4-)]: CHEBI:231719; formula C35H56N7O18P3S, charge -4; SMILES CCCCCC/C=C\CCC[C@H](O)CC(=O)SCCNC(=O)CCNC(=O)[C@H](O)C(C)(C)COP(=O)([O-])OP(=O)([O-])OC[C@H]1O[C@@H](n2cnc3c(N)ncnc32)[C@H](O)[C@@H]1OP(=O)([O-])[O-]
- NAD(+) [NAD(1−)]: CHEBI:57540; formula C21H26N7O14P2, charge -1; SMILES NC(=O)c1ccc[n+]([C@@H]2O[C@H](COP(=O)([O-])OP(=O)([O-])OC[C@H]3O[C@@H](n4cnc5c(N)ncnc54)[C@H](O)[C@@H]3O)[C@@H](O)[C@H]2O)c1
Right side:
- 3-oxo-(7Z)-tetradecenoyl-CoA [(Z)-3-oxotetradec-7-enoyl-CoA(4−)]: CHEBI:232679; formula C35H54N7O18P3S, charge -4; SMILES CCCCCC/C=C\CCCC(=O)CC(=O)SCCNC(=O)CCNC(=O)[C@H](O)C(C)(C)COP(=O)([O-])OP(=O)([O-])OC[C@H]1O[C@@H](n2cnc3c(N)ncnc32)[C@H](O)[C@@H]1OP(=O)([O-])[O-]
- NADH [NADH(2−)]: CHEBI:57945; formula C21H27N7O14P2, charge -2; SMILES NC(=O)C1=CN([C@@H]2O[C@H](COP(=O)([O-])OP(=O)([O-])OC[C@H]3O[C@@H](n4cnc5c(N)ncnc54)[C@H](O)[C@@H]3O)[C@@H](O)[C@H]2O)C=CC1
- H(+) [hydron]: CHEBI:15378; formula H, charge 1; SMILES [H+]
Reaction SMILES (left to right): CCCCCC/C=C\CCC[C@H](O)CC(=O)SCCNC(=O)CCNC(=O)[C@H](O)C(C)(C)COP(=O)([O-])OP(=O)([O-])OC[C@H]1O[C@@H](N2C=NC3=C2N=CN=C3N)[C@H](O)[C@@H]1OP(=O)([O-])[O-].NC(=O)C1=CC=C[N+]([C@@H]2O[C@H](COP(=O)([O-])OP(=O)([O-])OC[C@H]3O[C@@H](N4C=NC5=C4N=CN=C5N)[C@H](O)[C@@H]3O)[C@@H](O)[C@H]2O)=C1>>CCCCCC/C=C\CCCC(=O)CC(=O)SCCNC(=O)CCNC(=O)[C@H](O)C(C)(C)COP(=O)([O-])OP(=O)([O-])OC[C@H]1O[C@@H](N2C=NC3=C2N=CN=C3N)[C@H](O)[C@@H]1OP(=O)([O-])[O-].NC(=O)C1=CN([C@@H]2O[C@H](COP(=O)([O-])OP(=O)([O-])OC[C@H]3O[C@@H](N4C=NC5=C4N=CN=C5N)[C@H](O)[C@@H]3O)[C@@H](O)[C@H]2O)C=CC1.[H+]
Status: preliminary, chemically balanced.
Gene Ontology function: GO:0016509 long-chain (3S)-3-hydroxyacyl-CoA dehydrogenase (NAD+) activity
Comment: Inferred from experimental evidence in parent RHEA:52656.
Specific form of: a long-chain (3S)-3-hydroxy fatty acyl-CoA + NAD(+) = a long-chain 3-oxo-fatty acyl-CoA + NADH + H(+) (RHEA:52656)

Enzymes curated in Swiss-Prot (4 proteins, 4 organisms):
- Homo sapiens (Human): HADHA, Trifunctional enzyme subunit alpha, mitochondrial (P40939; physiological direction left-to-right; curator inference; PMID:1550553, PMID:38372965, PMID:8163672, PMID:8651282)
- Mus musculus (Mouse): Hadha, Trifunctional enzyme subunit alpha, mitochondrial (Q8BMS1; physiological direction left-to-right; by similarity)
- Rattus norvegicus (Rat): Hadha, Trifunctional enzyme subunit alpha, mitochondrial (Q64428; physiological direction left-to-right; by similarity)
- Sus scrofa (Pig): HADHA, Trifunctional enzyme subunit alpha, mitochondrial (Q29554; physiological direction left-to-right; by similarity)

Literature: PMID:26474213
